Curated chemical-gene interactions, Comparative Toxicogenomics Database
Organism: Fundulus heteroclitus

The compound affects the activity of protein:
- LDHB (PMID 16445994)

The compound affects the expression of mRNA:
- LDHB (PMID 16445994)

Compound: sodium arsenate (MeSH C009277)
